Type: synthetic organic, approved drug

Targets:
-  (pIC50 6.4; plasmodium falciparum 7g8; [3H]-hypoxanthine incorporation; PMID 22363211)
-  (pIC50 6.2; plasmodium falciparum tm90c2a; [3H]-hypoxanthine incorporation; PMID 22363211)
-  (pIC50 6.2; plasmodium falciparum k1; [3H]-hypoxanthine incorporation; PMID 22363211)
-  (pIC50 6.3; plasmodium falciparum v1/s; [3H]-hypoxanthine incorporation; PMID 22363211)
-  (pIC50 5.8; plasmodium falciparum d6; [3H]-hypoxanthine incorporation; PMID 22363211)
-  (pIC50 6.4; plasmodium cynomolgi; P. cynomolgi infected primary rhesus hepatocyte assay, >90% inhibition of schizonts at 10µM; PMID 24366744)
-  (pIC50 6.1; plasmodium cynomolgi; P. cynomolgi infected primary rhesus hepatocyte assay, >90% inhibition of hypnozoites at 10µM; PMID 24366744)
-  (pIC50 6.2; plasmodium falciparum w2; [3H]-hypoxanthine incorporation; PMID 22363211)
-  (pIC50 5.9; plasmodium falciparum nf54; [3H]-hypoxanthine incorporation; PMID 22363211)

Ligand: primaquine